RCOR2 (REST corepressor 2)
Signalling relations curated in SPIKE. Organism: Homo sapiens.

Interacts with: ARR3 (IP) [PMID 16169070]